Decylubiquinol (cpd11179) in ModelSEED biochemistry

formula C19H32O4, charge 0, mass 324.0; SMILES CCCCCCCCCCc1c(C)c(O)c(OC)c(OC)c1O; InChIKey FZPHMACGWIAGFA-UHFFFAOYSA-N

Synonyms: 2-Decyl-5,6-dimethoxy-3-methyl-1,4-benzenediol; 2-decyl-5,6-dimethoxy-3-methyl-1,4-benzenediol; 2-decyl-5,6-dimethoxy-3-methylbenzene-1,4-diol; 6-Decylubiquinol; 6-decylubiquinol

KEGG C15495; MetaCyc CPD-7249; ChEBI 52021

Formed in:
- 2 H2S2O3 + Decylubiquinone <=> Tetrathionate + Decylubiquinol (rxn04961, EC 1.8.5.2)
- NADPH + H+ + Decylubiquinone => NADP + Decylubiquinol (rxn36828, EC 1.6.5.2)
- NADH + H+ + Decylubiquinone => NAD + Decylubiquinol (rxn36829, EC 1.6.5.2)
- NADPH + 5 H+ + ubiquinone-2 => NADP + Decylubiquinol (rxn36832, EC 1.6.5.2)
- NADH + 5 H+ + ubiquinone-2 => NAD + Decylubiquinol (rxn36833, EC 1.6.5.2)
Consumed in:
- H2O2 + Decylubiquinol => 2 H2O + Decylubiquinone (rxn41132)